Organism: Homo sapiens
Type: enzyme
EC: 1.2.4.4
Location: Mitochondrion matrix
General function: Involved in catalytic activity
Specific function: The branched-chain alpha-keto dehydrogenase complex catalyzes the overall conversion of alpha-keto acids to acyl-CoA and CO(2). It contains multiple copies of three enzymatic components: branched-chain alpha-keto acid decarboxylase (E1), lipoamide acyltransferase (E2) and lipoamide dehydrogenase (E3).
Domains: Transket_pyr (PF02779), Transketolase_C (PF02780)

## Reactions
alpha-Ketoisovaleric acid + [dihydrolipoyllysine-residue (2-methylpropanoyl)transferase] lipoyllysine = [dihydrolipoyllysine-residue (2-methylpropanoyl)transferase] S-(2-methylpropanoyl)dihydrolipoyllysine + CO(2) (experimental data)
reaction R07599 (experimental data)
2-Methyl-1-hydroxypropyl-ThPP+Enzyme N6-(lipoyl)lysine = [Dihydrolipoyllysine-residue (2-methylpropanoyl)transferase] S-(2-methylpropanoyl)dihydrolipoyllysine + Thiamine pyrophosphate (experimental data; R07600)
reaction R07601 (experimental data)
3-Methyl-1-hydroxybutyl-ThPP+Enzyme N6-(lipoyl)lysine = [Dihydrolipoyllysine-residue (2-methylpropanoyl)transferase] S-(3-methylbutanoyl)dihydrolipoyllysine + Thiamine pyrophosphate (experimental data; R07602)
reaction R07603 (experimental data)
2-Methyl-1-hydroxybutyl-ThPP+Enzyme N6-(lipoyl)lysine = [Dihydrolipoyllysine-residue (2-methylpropanoyl)transferase] S-(2-methylbutanoyl)dihydrolipoyllysine + Thiamine pyrophosphate (experimental data; R07604)

## Pathways
2-Methyl-3-Hydroxybutryl CoA Dehydrogenase Deficiency (SMP00137); 3-Hydroxy-3-Methylglutaryl-CoA Lyase Deficiency (SMP00138); 3-hydroxyisobutyric acid dehydrogenase deficiency (SMP00521); 3-hydroxyisobutyric aciduria (SMP00522); 3-Methylcrotonyl Coa Carboxylase Deficiency Type I (SMP00237); 3-Methylglutaconic Aciduria Type I (SMP00139); 3-Methylglutaconic Aciduria Type III (SMP00140); 3-Methylglutaconic Aciduria Type IV (SMP00141); Beta-Ketothiolase Deficiency (SMP00173); Isobutyryl-coa dehydrogenase deficiency (SMP00523); Isovaleric acidemia (SMP00524); Isovaleric Aciduria (SMP00238); Maple Syrup Urine Disease (SMP00199); Methylmalonate Semialdehyde Dehydrogenase Deficiency (SMP00384); Methylmalonic Aciduria (SMP00200); Propionic Acidemia (SMP00236); Threonine and 2-Oxobutanoate Degradation (SMP00452); Valine, leucine and isoleucine degradation (map00280); Valine, leucine and isoleucine degradation (map00280)

## Associated metabolites
2-Ketobutyric acid; alpha-Ketoisovaleric acid; 3-Methyl-2-oxovaleric acid; Thiamine pyrophosphate; Carbon dioxide; 3-Methyl-1-hydroxybutyl-ThPP; 2-Methyl-1-hydroxypropyl-ThPP; S-(3-Methylbutanoyl)-dihydrolipoamide-E; S-(2-Methylpropionyl)-dihydrolipoamide-E; S-(2-Methylbutanoyl)-dihydrolipoamide; Palmityl-CoA; Heptadecanoyl CoA; Stearoyl-CoA; Eicosanoyl-CoA; Acetyl-CoA; Propionyl-CoA; Butyryl-CoA; Pentanoyl-CoA; Heptanoyl-CoA; Octanoyl-CoA; Nonanoyl-CoA; Decanoyl-CoA (n-C10:0CoA); Undecanoyl-CoA; Lauroyl-CoA; Tetracosanoyl-CoA; Crotonoyl-CoA; Glutaconyl-CoA; trans-2-Hexenoyl-CoA; (2E)-Octenoyl-CoA; (2E)-Decenoyl-CoA; (2E)-Tetradecenoyl-CoA; 3Z-dodecenoyl-CoA; (2E)-Dodecenoyl-CoA; Isobutyryl-CoA; 2-Methylhexanoyl-CoA; Isovaleryl-CoA; Pristanoyl-CoA; 2-Methylbutyryl-CoA; Acrylyl-CoA; (2E)-Hexadecenoyl-CoA; trans-Octadec-2-enoyl-CoA; Hexanoyl-CoA; Hypothiocyanite; Ketoleucine; 2-Methyl-1-hydroxybutyl-ThPP

## Gene Ontology
Biological process: response to nutrient; branched-chain amino acid catabolic process; cellular nitrogen compound metabolic process; response to cAMP; response to glucocorticoid stimulus
Cellular component: mitochondrial alpha-ketoglutarate dehydrogenase complex
Function: catalytic activity
Molecular function: alpha-ketoacid dehydrogenase activity; carboxy-lyase activity; 3-methyl-2-oxobutanoate dehydrogenase (2-methylpropanoyl-transferring) activity
Process: metabolic process

## References
PMID 15489334, PMID 19608861, PMID 2365818, PMID 8651316, PMID 2335211, PMID 7918575, PMID 8161368, PMID 11509994

Protein: 2-oxoisovalerate dehydrogenase subunit beta, mitochondrial (gene BCKDHB, UniProt P21953, HMDBP00299, locus 6q14.1); also called BCKDE1B, BCKDH E1-beta, Branched-chain alpha-keto acid dehydrogenase E1 component beta chain